Pathway figure: MAPK/OIS/SASP axis in pLGG cells
Paper: Multi-omics dissection of MAPK-driven senescence unveils therapeutic vulnerabilities in KIAA1549::BRAF-fusion pediatric low-grade glioma models. Romain Sigaud, et al. Signal Transduct Target Ther. 2025;10(NA). PMC12185702, F6
Text mining of the figure suggests these Homo sapiens genes: IRS1, CDK4, CDK6, CDK2, IL6, IL1B, PLAU, MMP1, POU5F1, ATR, ATM, SOD1, LCS1, AURKB, GFPT1, GSK3B, PLK1

Caption: The MAPK/OIS/SASP axis in pLGG cells. Graphical depiction of the validated signaling pathway and molecules in the senescent pLGG models. Created in BioRender. Sigaud, R. (2024) https://BioRender.com/j47h916
